MNXR184751: reaction in the MetaNetX namespace

Reaction: H(+) + N(6)-acetyl-L-lysine residue + NAD(+) + H2O = nicotinamide + Protein-L-lysine + 2''-O-acetyl-ADP-D-ribose
Mass and charge balanced.
Compounds:
- H(+) (MNXM1; mnx:PROTON), H, charge 1, SMILES [H+]
- N(6)-acetyl-L-lysine residue (MNXM726992; chebi:61930), C8H14N2O2*2, charge 0, SMILES [*]N[C@@H](CCCCNC(C)=O)C([*])=O
- NAD(+) (MNXM8; chebi:57540), C21H26N7O14P2, charge -1, SMILES NC(=O)C1=CC=C[N+]([C@@H]2O[C@H](COP(=O)([O-])OP(=O)([O-])OC[C@H]3O[C@@H](N4C=NC5=C4N=CN=C5N)[C@H](O)[C@@H]3O)[C@@H](O)[C@H]2O)=C1
- H2O (WATER; mnx:WATER), H2O, charge 0, SMILES [H]O[H]
- nicotinamide (MNXM216; chebi:17154), C6H6N2O, charge 0, SMILES NC(=O)C1=CC=CN=C1
- Protein-L-lysine (MNXM680858; seedM:cpd27940), C6H14N2O*2, charge 2, SMILES [*][NH2+][C@@H](CCCC[NH3+])C([*])=O
- 2''-O-acetyl-ADP-D-ribose (MNXM732228; chebi:83767), C17H23N5O15P2, charge -2, SMILES CC(=O)O[C@H]1C(O)O[C@H](COP(=O)([O-])OP(=O)([O-])OC[C@H]2O[C@@H](N3C=NC4=C(N)N=CN=C43)[C@H](O)[C@@H]2O)[C@H]1O
EC numbers: 2.3.1.cc

The same reaction in each source database:
- ModelSEED rxn42685: H2O + NAD + Tubulin-acetyl-L-lysine = Nicotinamide + Protein-L-lysine + O-Acetyl-ADP-ribose
